Organism: Homo sapiens
Category: Drug Metabolism

Description:
Doxepin is a tricyclic antidepressant (TCA) that can be used for treating major depressive disorder and sleep maintenance. Doxepin is metabolized by cytochrome P450 2C19, 1A2, 2C9, 3A4 to form N-desmethyldoxepin, and form (E)-2-hydroxydoxepin by solely cytochrome P450 2D6 in ER of liver.

Proteins:
Cytochrome P450 2D6 (CYP2D6, P10635); Cytochrome P450 1A2 (CYP1A2, P05177); Cytochrome P450 3A4 (CYP3A4, P08684); Cytochrome P450 2C9 (CYP2C9, P11712); Cytochrome P450 2C19 (CYP2C19, P33261)

Metabolites:
(E)-2-Hydroxy-N-desmethyldoxepin; (E)-2-hydroxydoxepin; Didesmethyl doxepin; Doxepin; Doxepin N-oxide glucuronide; Doxepin-N-oxide; Formaldehyde; Hydrogen Ion; Hydroxydesmthyl doxepin glucuronide; N-Desmethyldoxepin; NAD; NADH; NADP; NADPH; Oxygen; Water

Reactions:
1. Oxygen + Doxepin + NADPH + Hydrogen Ion => (E)-2-hydroxydoxepin + Water + NADP; catalyst: Cytochrome P450 2D6 (CYP2D6); EC 1.14.14.1; in Endoplasmic Reticulum Membrane
2. (E)-2-hydroxydoxepin => (E)-2-Hydroxy-N-desmethyldoxepin; in Cytosol
3. (E)-2-Hydroxy-N-desmethyldoxepin => Hydroxydesmthyl doxepin glucuronide; in Cytosol
4. Doxepin => Doxepin-N-oxide; in Cytosol
5. Doxepin-N-oxide => Doxepin N-oxide glucuronide; in Cytosol
6. NADH + Oxygen + Doxepin => Water + N-Desmethyldoxepin + Formaldehyde + NAD; catalyst: Cytochrome P450 1A2 (CYP1A2), Cytochrome P450 2C19 (CYP2C19), Cytochrome P450 3A4 (CYP3A4), Cytochrome P450 2C9 (CYP2C9); EC 1.14.14.1; in Endoplasmic Reticulum Membrane
7. Oxygen + N-Desmethyldoxepin + NADPH + Hydrogen Ion => Water + (E)-2-Hydroxy-N-desmethyldoxepin + NADP; catalyst: Cytochrome P450 2D6 (CYP2D6); EC 1.14.14.1; in Endoplasmic Reticulum Membrane
8. N-Desmethyldoxepin => Didesmethyl doxepin; in Cytosol

References:
PMID 2574001, PMID 15768052, PMID 21289075, PMID 2575218, PMID 3755823, PMID 3462722, PMID 11181494, PMID 3460094, PMID 3267210, PMID 11950794, PMID 9732415, PMID 10022751, PMID 2827463, PMID 3697070, PMID 14702039

Pathway: Doxepin Metabolism Pathway (SMP0000641, PW000617)